Spermidine degradation in Vibrio cholerae serotype O1 (strain ATCC 39315 / El Tor Inaba N16961)

Class: Amine and polyamine degradation

Member: Spermidine N(1)-acetyltransferase, gene speG (VC_A0947), UniProt Q9KL03, EC 2.3.1.57
  an alkane-alpha,omega-diamine + acetyl-CoA = an N-acetylalkane-alpha,omega-diamine + CoA + H(+) [RHEA:11116] PMID:25623305
  spermidine + acetyl-CoA = N(1)-acetylspermidine + CoA + H(+) [RHEA:28150] PMID:25623305
  spermidine + acetyl-CoA = N(8)-acetylspermidine + CoA + H(+) [RHEA:28270] PMID:25623305
  spermine + acetyl-CoA = N(1)-acetylspermine + CoA + H(+) [RHEA:33099] PMID:25623305
  Regulation: Allosterically regulated by polyamines (PubMed:25623305, PubMed:26410587). Polyamines trigger conformational changes and induce the symmetric closed dodecameric state of the protein when they bind to their allosteric sites (PubMed:26410587).
  Location: Cytoplasm
  Evidence for the pathway: curator inference
